Phosphorylated cyclin-dependent kinase inhibitor FAR1 (Cyclin-dependent kinase inhibitor FAR1, FAR1, UniProt P21268)

Organism: Saccharomyces cerevisiae S288C
Modifications: Phosphate on FAR1

Function:
CDK inhibitor and nuclear anchor; during the cell cycle Far1p sequesters the GEF Cdc24p in the nucleus; phosphorylation by Cdc28p-Cln results in SCFCdc4 complex-mediated ubiquitin-dependent degradation, releasing Cdc24p for export and activation of GTPase Cdc42p; in response to pheromone, phosphorylation of Far1p by MAPK Fus3p results in association with, and inhibition of Cdc28p-Cln, as well as Msn5p mediated nuclear export of Far1p-Cdc24p, targeting Cdc24p to polarity sites. - SGD

Regulation:
Mitogen-activated protein kinase FUS3 activates (+) Phosphorylated cyclin-dependent kinase inhibitor FAR1
Phosphorylated cyclin-dependent kinase inhibitor FAR1 inhibits (-) Cyclin-dependent kinase 1
Phosphorylated cyclin-dependent kinase inhibitor FAR1 inhibits (-) G1/S-specific cyclin CLN1
Phosphorylated cyclin-dependent kinase inhibitor FAR1 inhibits (-) G1/S-specific cyclin CLN2